Protein ubiquitination in Mus musculus (Mouse) (part 8 of 12)

Class: Protein modification

Member: E3 ubiquitin-protein ligase RNF152, gene Rnf152, UniProt Q8BG47, EC 2.3.2.27
  S-ubiquitinyl-[E2 ubiquitin-conjugating enzyme]-L-cysteine + [acceptor protein]-L-lysine = [E2 ubiquitin-conjugating enzyme]-L-cysteine + N(6)-ubiquitinyl-[acceptor protein]-L-lysine.
  Location: Lysosome membrane; Single-pass membrane protein
  Function: E3 ubiquitin-protein ligase that acts as a negative regulator of mTORC1 signaling by mediating ubiquitination of RagA/RRAGA and RHEB (PubMed:25936802). Catalyzes 'Lys-63'-linked polyubiquitination of RagA/RRAGA in response to amino acid starvation, thereby regulating mTORC1 signaling (PubMed:25936802). Also mediates monoubiquitination of RHEB, promoting its association with the TSC-TBC complex and subsequent inhibition (By similarity). Also mediates 'Lys-48'-linked polyubiquitination of target proteins and their subsequent targeting to the proteasome for degradation (By similarity). Induces apoptosis when overexpressed (By similarity).
  Evidence for the pathway: by similarity
Member: E3 ubiquitin-protein ligase RNF166, gene Rnf166, UniProt Q3U9F6, EC 2.3.2.27
  S-ubiquitinyl-[E2 ubiquitin-conjugating enzyme]-L-cysteine + [acceptor protein]-L-lysine = [E2 ubiquitin-conjugating enzyme]-L-cysteine + N(6)-ubiquitinyl-[acceptor protein]-L-lysine.
  Location: Cytoplasm
  Function: E3 ubiquitin-protein ligase that promotes the ubiquitination of different substrates. In turn, participates in different biological processes including interferon production or autophagy. Plays a role in the activation of RNA virus-induced interferon-beta production by promoting the ubiquitination of TRAF3 and TRAF6. Also plays a role in the early recruitment of autophagy adapters to bacteria. Mediates 'Lys-29' and 'Lys-33'-linked ubiquitination of SQSTM1 leading to xenophagic targeting of bacteria and inhibition of their replication.
  Evidence for the pathway: by similarity
Member: E3 ubiquitin-protein ligase RNF167, gene Rnf167, UniProt Q91XF4, EC 2.3.2.27
  S-ubiquitinyl-[E2 ubiquitin-conjugating enzyme]-L-cysteine + [acceptor protein]-L-lysine = [E2 ubiquitin-conjugating enzyme]-L-cysteine + N(6)-ubiquitinyl-[acceptor protein]-L-lysine.
  Location: Lysosome membrane; Single-pass type I membrane protein. Endosome membrane; Single-pass type I membrane protein. Endomembrane system; Single-pass membrane protein. Cell membrane; Single-pass type I membrane protein
  Function: E3 ubiquitin-protein ligase that acts as a regulator of the TORC1 signaling pathway. Positively regulates the TORC1 signaling pathway independently of arginine levels: acts by catalyzing 'Lys-29'-polyubiquitination and degradation of CASTOR1, releasing the GATOR2 complex from CASTOR1. Also negatively regulates the TORC1 signaling pathway in response to leucine deprivation: acts by mediating 'Lys-63'-linked polyubiquitination of SESN2, promoting SESN2-interaction with the GATOR2 complex. Also involved in protein trafficking and localization. Acts as a regulator of synaptic transmission by mediating ubiquitination and degradation of AMPAR receptor GluA2/GRIA2. Does not catalyze ubiquitination of GluA1/GRIA1. Also acts as a regulator of the recycling endosome pathway by mediating ubiquitination of VAMP3. Regulates lysosome positioning by catalyzing ubiquitination and degradation of ARL8B. Plays a role in growth regulation involved in G1/S transition by mediating, possibly by mediating ubiquitination of SLC22A18. Acts with a limited set of E2 enzymes, such as UBE2D1 and UBE2N.
  Evidence for the pathway: by similarity
Member: E3 ubiquitin-protein ligase RNF168, gene Rnf168, UniProt Q80XJ2, EC 2.3.2.27
  S-ubiquitinyl-[E2 ubiquitin-conjugating enzyme]-L-cysteine + [acceptor protein]-L-lysine = [E2 ubiquitin-conjugating enzyme]-L-cysteine + N(6)-ubiquitinyl-[acceptor protein]-L-lysine.
  Location: Nucleus
  Evidence for the pathway: by sequence model
Member: E3 ubiquitin-protein ligase RNF169, gene Rnf169, UniProt E9Q7F2, EC 2.3.2.27
  S-ubiquitinyl-[E2 ubiquitin-conjugating enzyme]-L-cysteine + [acceptor protein]-L-lysine = [E2 ubiquitin-conjugating enzyme]-L-cysteine + N(6)-ubiquitinyl-[acceptor protein]-L-lysine.
  Location: Chromosome. Nucleus, nucleoplasm
  Function: Probable E3 ubiquitin-protein ligase that acts as a regulator of double-strand breaks (DSBs) repair following DNA damage. Functions in a non-canonical fashion to harness RNF168-mediated protein recruitment to DSB-containing chromatin, thereby contributing to regulation of DSB repair pathway utilization. Once recruited to DSB repair sites by recognizing and binding ubiquitin catalyzed by RNF168, competes with TP53BP1 and BRCA1 for association with RNF168-modified chromatin, thereby favouring homologous recombination repair (HRR) and single-strand annealing (SSA) instead of non-homologous end joining (NHEJ) mediated by TP53BP1. E3 ubiquitin-protein ligase activity is not required for regulation of DSBs repair.
Member: E3 ubiquitin-protein ligase RNF170, gene Rnf170, UniProt Q8CBG9, EC 2.3.2.27
  S-ubiquitinyl-[E2 ubiquitin-conjugating enzyme]-L-cysteine + [acceptor protein]-L-lysine = [E2 ubiquitin-conjugating enzyme]-L-cysteine + N(6)-ubiquitinyl-[acceptor protein]-L-lysine.
  Location: Endoplasmic reticulum membrane; Multi-pass membrane protein
  Function: E3 ubiquitin-protein ligase that plays an essential role in stimulus-induced inositol 1,4,5-trisphosphate receptor type 1 (ITPR1) ubiquitination and degradation via the endoplasmic reticulum-associated degradation (ERAD) pathway. Also involved in ITPR1 turnover in resting cells. Selectively inhibits the TLR3-triggered innate immune response by promoting the 'Lys-48'-linked polyubiquitination and degradation of TLR3 (PubMed:31076723).
Member: E3 ubiquitin-protein ligase RNF180, gene Rnf180, UniProt Q3U827, EC 2.3.2.27
  S-ubiquitinyl-[E2 ubiquitin-conjugating enzyme]-L-cysteine + [acceptor protein]-L-lysine = [E2 ubiquitin-conjugating enzyme]-L-cysteine + N(6)-ubiquitinyl-[acceptor protein]-L-lysine.
  Location: Endoplasmic reticulum membrane; Single-pass membrane protein. Nucleus envelope
Member: E3 ubiquitin-protein ligase RNF181, gene Rnf181, UniProt Q9CY62, EC 2.3.2.27
  S-ubiquitinyl-[E2 ubiquitin-conjugating enzyme]-L-cysteine + [acceptor protein]-L-lysine = [E2 ubiquitin-conjugating enzyme]-L-cysteine + N(6)-ubiquitinyl-[acceptor protein]-L-lysine.
  Function: E3 ubiquitin-protein ligase which accepts ubiquitin from an E2 ubiquitin-conjugating enzyme in the form of a thioester and then directly transfers the ubiquitin to targeted substrates. Catalyzes monoubiquitination of 26S proteasome subunit PSMC2/RPT1.
  Evidence for the pathway: by similarity
Member: E3 ubiquitin-protein ligase RNF182, gene Rnf182, UniProt Q8C432, EC 2.3.2.27
  S-ubiquitinyl-[E2 ubiquitin-conjugating enzyme]-L-cysteine + [acceptor protein]-L-lysine = [E2 ubiquitin-conjugating enzyme]-L-cysteine + N(6)-ubiquitinyl-[acceptor protein]-L-lysine.
  Location: Membrane; Multi-pass membrane protein. Cytoplasm
  Function: E3 ubiquitin-protein ligase that mediates the ubiquitination of ATP6V0C and targets it to degradation via the ubiquitin-proteasome pathway. Also plays a role in the inhibition of TLR-triggered innate immune response by mediating 'Lys'-48-linked ubiquitination and subsequent degradation of NF-kappa-B component RELA.
  Evidence for the pathway: by similarity
Member: E3 ubiquitin-protein ligase RNF183, gene Rnf183, UniProt Q8QZS5, EC 2.3.2.27
  S-ubiquitinyl-[E2 ubiquitin-conjugating enzyme]-L-cysteine + [acceptor protein]-L-lysine = [E2 ubiquitin-conjugating enzyme]-L-cysteine + N(6)-ubiquitinyl-[acceptor protein]-L-lysine. PMID:29300766, PMID:31732153
  Location: Endoplasmic reticulum membrane; Single-pass type IV membrane protein. Endoplasmic reticulum. Golgi apparatus, cis-Golgi network membrane; Single-pass type IV membrane protein. Lysosome membrane; Single-pass type IV membrane protein
  Function: Acts as an E3 ubiquitin ligase catalyzing the covalent attachment of ubiquitin moieties onto substrate proteins (PubMed:29300766, PubMed:31732153). Triggers apoptosis in response to prolonged ER stress by mediating the polyubiquitination and subsequent proteasomal degradation of BCL2L1 (By similarity). May collaborate with FATE1 to restrain BIK protein levels thus regulating apoptotic signaling (By similarity). Mediates the ubiquitination and subsequent lysosomal degradation of ATP1B1 (PubMed:31732153).
  Evidence for the pathway: experimental (PMID:29300766)
Member: E3 ubiquitin-protein ligase RNF185, gene Rnf185, UniProt Q91YT2, EC 2.3.2.27
  S-ubiquitinyl-[E2 ubiquitin-conjugating enzyme]-L-cysteine + [acceptor protein]-L-lysine = [E2 ubiquitin-conjugating enzyme]-L-cysteine + N(6)-ubiquitinyl-[acceptor protein]-L-lysine.
  Location: Mitochondrion outer membrane; Multi-pass membrane protein. Endoplasmic reticulum membrane; Multi-pass membrane protein
  Function: E3 ubiquitin-protein ligase that regulates selective mitochondrial autophagy by mediating 'Lys-63'-linked polyubiquitination of BNIP1 (By similarity). Acts in the endoplasmic reticulum (ER)-associated degradation (ERAD) pathway, which targets misfolded proteins that accumulate in the endoplasmic reticulum (ER) for ubiquitination and subsequent proteasome-mediated degradation (By similarity). Protects cells from ER stress-induced apoptosis (By similarity). Responsible for the cotranslational ubiquitination and degradation of CFTR in the ERAD pathway (By similarity). Also acts as a regulator of the innate antiviral response by catalyzing 'Lys-27'-linked polyubiquitination of CGAS, thereby promoting CGAS cyclic GMP-AMP synthase activity (PubMed:28273161). Preferentially associates with the E2 enzymes UBE2J1 and UBE2J2 (By similarity).
  Evidence for the pathway: by similarity
Member: E3 ubiquitin-protein ligase RNF186, gene Rnf186, UniProt Q9D241, EC 2.3.2.27
  S-ubiquitinyl-[E2 ubiquitin-conjugating enzyme]-L-cysteine + [acceptor protein]-L-lysine = [E2 ubiquitin-conjugating enzyme]-L-cysteine + N(6)-ubiquitinyl-[acceptor protein]-L-lysine.
  Location: Endoplasmic reticulum membrane; Multi-pass membrane protein
  Function: E3 ubiquitin protein ligase that is part of an apoptotic signaling pathway activated by endoplasmic reticulum stress. Stimulates the expression of proteins specific of the unfolded protein response (UPR), ubiquitinates BNIP1 and regulates its localization to the mitochondrion and induces calcium release from the endoplasmic reticulum that ultimately leads to cell apoptosis. Plays a role in the maintenance of intestinal homeostasis and clearance of enteric pathogens (PubMed:34623328). Upon NOD2 stimulation, ubiquitinates the ER stress sensor activating transcription factor 6/ATF6 and promotes the unfolded protein response UPR. Participates in basal level of autophagy maintenance by regulating the ubiquitination of EPHB2. Upon stimulation by ligand EFNB1, ubiquitinates EPHB2 and further recruits MAP1LC3B for autophagy induction (PubMed:33280498). Controls nutrient sensing by ubiquitinating Sestrin-2/SESN2, which is an intracellular sensor of cytosolic leucine and inhibitor of mTORC1 activity.
  Evidence for the pathway: by similarity
Member: E3 ubiquitin-protein ligase RNF187, gene Rnf187, UniProt Q8BFX1, EC 2.3.2.27
  S-ubiquitinyl-[E2 ubiquitin-conjugating enzyme]-L-cysteine + [acceptor protein]-L-lysine = [E2 ubiquitin-conjugating enzyme]-L-cysteine + N(6)-ubiquitinyl-[acceptor protein]-L-lysine.
  Location: Cytoplasm. Nucleus
  Function: E3 ubiquitin-protein ligase that acts as a coactivator of JUN-mediated gene activation in response to growth factor signaling via the MAP3K1 pathway, independently from MAPK8.
Member: E3 ubiquitin-protein ligase RNF19A, gene Rnf19a, UniProt P50636, EC 2.3.2.31
  [E2 ubiquitin-conjugating enzyme]-S-ubiquitinyl-L-cysteine + [acceptor protein]-L-lysine = [E2 ubiquitin-conjugating enzyme]-L-cysteine + [acceptor protein]-N(6)-ubiquitinyl-L-lysine.
  Location: Membrane; Multi-pass membrane protein. Cytoplasm, cytoskeleton, microtubule organizing center, centrosome
Member: E3 ubiquitin-protein ligase RNF19B, gene Rnf19b, UniProt A2A7Q9, EC 2.3.2.31
  [E2 ubiquitin-conjugating enzyme]-S-ubiquitinyl-L-cysteine + [acceptor protein]-L-lysine = [E2 ubiquitin-conjugating enzyme]-L-cysteine + [acceptor protein]-N(6)-ubiquitinyl-L-lysine.
  Location: Cytoplasmic granule membrane; Multi-pass membrane protein. Endoplasmic reticulum membrane; Multi-pass membrane protein
Member: E3 ubiquitin-protein ligase RING2, gene Rnf2, UniProt Q9CQJ4, EC 2.3.2.27
  S-ubiquitinyl-[E2 ubiquitin-conjugating enzyme]-L-cysteine + [acceptor protein]-L-lysine = [E2 ubiquitin-conjugating enzyme]-L-cysteine + N(6)-ubiquitinyl-[acceptor protein]-L-lysine. PMID:15525528, PMID:22325148, PMID:24980959
  Location: Nucleus. Cytoplasm. Chromosome
  Evidence for the pathway: experimental (PMID:15525528, PMID:22325148, PMID:24980959)
Member: E3 ubiquitin-protein ligase BRE1A, gene Rnf20, UniProt Q5DTM8, EC 2.3.2.27
  S-ubiquitinyl-[E2 ubiquitin-conjugating enzyme]-L-cysteine + [acceptor protein]-L-lysine = [E2 ubiquitin-conjugating enzyme]-L-cysteine + N(6)-ubiquitinyl-[acceptor protein]-L-lysine.
  Location: Nucleus
Member: E3 ubiquitin-protein ligase RNF212B, gene Rnf212b, UniProt D3Z423, EC 2.3.2.27
  S-ubiquitinyl-[E2 ubiquitin-conjugating enzyme]-L-cysteine + [acceptor protein]-L-lysine = [E2 ubiquitin-conjugating enzyme]-L-cysteine + N(6)-ubiquitinyl-[acceptor protein]-L-lysine. PMID:38865271
  Location: Chromosome
  Evidence for the pathway: experimental (PMID:38865271)
Member: E3 ubiquitin-protein ligase RNF213, gene Rnf213, UniProt E9Q555, EC 2.3.2.27, 3.6.4.-, 2.3.2.-
  S-ubiquitinyl-[E2 ubiquitin-conjugating enzyme]-L-cysteine + [acceptor protein]-L-lysine = [E2 ubiquitin-conjugating enzyme]-L-cysteine + N(6)-ubiquitinyl-[acceptor protein]-L-lysine.
  ATP + H2O => ADP + phosphate + H(+) [RHEA:13065] PMID:32573437
  Location: Cytoplasm, cytosol. Lipid droplet
  Evidence for the pathway: by similarity
Member: E3 ubiquitin-protein ligase RNF216, gene Rnf216, UniProt P58283, EC 2.3.2.27
  S-ubiquitinyl-[E2 ubiquitin-conjugating enzyme]-L-cysteine + [acceptor protein]-L-lysine = [E2 ubiquitin-conjugating enzyme]-L-cysteine + N(6)-ubiquitinyl-[acceptor protein]-L-lysine.
  Regulation: Allosterically activated by 'Lys-63'-linked di-ubiquitin.
  Location: Cytoplasm. Cytoplasmic vesicle, clathrin-coated vesicle
Member: E3 ubiquitin-protein ligase RNF217, gene Rnf217, UniProt D3YYI7, EC 2.3.2.31
  [E2 ubiquitin-conjugating enzyme]-S-ubiquitinyl-L-cysteine + [acceptor protein]-L-lysine = [E2 ubiquitin-conjugating enzyme]-L-cysteine + [acceptor protein]-N(6)-ubiquitinyl-L-lysine. PMID:33895792
  Location: Membrane; Single-pass membrane protein. Cytoplasm
  Function: E3 ubiquitin-protein ligase which accepts ubiquitin from E2 ubiquitin-conjugating enzymes in the form of a thioester and then directly transfers the ubiquitin to targeted substrates. Mediates the degradation of the iron exporter ferroportin/SLC40A1 and thus regulates iron homeostasis.
Member: E3 ubiquitin-protein ligase Rnf220, gene Rnf220, UniProt Q6PDX6, EC 2.3.2.27
  S-ubiquitinyl-[E2 ubiquitin-conjugating enzyme]-L-cysteine + [acceptor protein]-L-lysine = [E2 ubiquitin-conjugating enzyme]-L-cysteine + N(6)-ubiquitinyl-[acceptor protein]-L-lysine. PMID:31291587
  Location: Cytoplasm. Nucleus
Member: E3 ubiquitin-protein ligase RNF25, gene Rnf25, UniProt Q9QZR0, EC 2.3.2.27
  S-ubiquitinyl-[E2 ubiquitin-conjugating enzyme]-L-cysteine + [acceptor protein]-L-lysine = [E2 ubiquitin-conjugating enzyme]-L-cysteine + N(6)-ubiquitinyl-[acceptor protein]-L-lysine. PMID:18757723
  Location: Cytoplasm
  Evidence for the pathway: experimental (PMID:10500182, PMID:18757723)
Member: E3 ubiquitin-protein ligase RNF26, gene Rnf26, UniProt Q8BUH7, EC 2.3.2.27
  S-ubiquitinyl-[E2 ubiquitin-conjugating enzyme]-L-cysteine + [acceptor protein]-L-lysine = [E2 ubiquitin-conjugating enzyme]-L-cysteine + N(6)-ubiquitinyl-[acceptor protein]-L-lysine.
  Location: Endoplasmic reticulum membrane; Multi-pass membrane protein
  Function: E3 ubiquitin-protein ligase that plays a key role in endosome organization by retaining vesicles in the perinuclear cloud. Acts as a platform for perinuclear positioning of the endosomal system by mediating ubiquitination of SQSTM1 through interaction with the ubiquitin conjugating enzyme UBE2J1. Ubiquitinated SQSTM1 attracts specific vesicle-associated adapters, forming a molecular bridge that restrains cognate vesicles in the perinuclear region and organizes the endosomal pathway for efficient cargo transport. Also acts as a regulator of type I interferon production in response to viral infection by mediating the formation of 'Lys-11'-linked polyubiquitin chains on TMEM173/STING, leading to stabilize TMEM173/STING. Also required to limit type I interferon response by promoting autophagic degradation of IRF3.
  Evidence for the pathway: by similarity
Member: E3 ubiquitin-protein ligase RNF31, gene Rnf31, UniProt Q924T7, EC 2.3.2.31
  [E2 ubiquitin-conjugating enzyme]-S-ubiquitinyl-L-cysteine + [acceptor protein]-L-lysine = [E2 ubiquitin-conjugating enzyme]-L-cysteine + [acceptor protein]-N(6)-ubiquitinyl-L-lysine.
  Regulation: The E3 ubiquitin-protein ligase activity is autoinhibited by the UBA domain. Association with RBCK1 component of the LUBAC complex relieves inhibition.
  Location: Cytoplasm
  Evidence for the pathway: by similarity
Member: E3 ubiquitin-protein ligase RNF34, gene Rnf34, UniProt Q99KR6, EC 2.3.2.27
  S-ubiquitinyl-[E2 ubiquitin-conjugating enzyme]-L-cysteine + [acceptor protein]-L-lysine = [E2 ubiquitin-conjugating enzyme]-L-cysteine + N(6)-ubiquitinyl-[acceptor protein]-L-lysine.
  Location: Cell membrane; Peripheral membrane protein. Endomembrane system; Peripheral membrane protein. Nucleus. Nucleus speckle. Cytoplasm, cytosol
  Function: E3 ubiquitin-protein ligase that regulates several biological processes through the ubiquitin-mediated proteasomal degradation of various target proteins. Ubiquitinates the caspases CASP8 and CASP10, promoting their proteasomal degradation, to negatively regulate cell death downstream of death domain receptors in the extrinsic pathway of apoptosis. May mediate 'Lys-48'-linked polyubiquitination of RIPK1 and its subsequent proteasomal degradation thereby indirectly regulating the tumor necrosis factor-mediated signaling pathway. Negatively regulates p53/TP53 through its direct ubiquitination and targeting to proteasomal degradation. Indirectly, may also negatively regulate p53/TP53 through ubiquitination and degradation of SFN. Mediates PPARGC1A proteasomal degradation probably through ubiquitination thereby indirectly regulating the metabolism of brown fat cells (PubMed:22064484). Possibly involved in innate immunity, through 'Lys-48'-linked polyubiquitination of NOD1 and its subsequent proteasomal degradation.
  Evidence for the pathway: by similarity
Member: E3 ubiquitin-protein ligase RNF38, gene Rnf38, UniProt Q8BI21, EC 2.3.2.27
  S-ubiquitinyl-[E2 ubiquitin-conjugating enzyme]-L-cysteine + [acceptor protein]-L-lysine = [E2 ubiquitin-conjugating enzyme]-L-cysteine + N(6)-ubiquitinyl-[acceptor protein]-L-lysine.
  Location: Nucleus
  Function: Acts as an E3 ubiquitin-protein ligase able to ubiquitinate p53/TP53 which promotes its relocalization to discrete foci associated with PML nuclear bodies. Exhibits preference for UBE2D2 as a E2 enzyme.
Member: E3 ubiquitin-protein ligase RNF4, gene Rnf4, UniProt Q9QZS2, EC 2.3.2.27
  S-ubiquitinyl-[E2 ubiquitin-conjugating enzyme]-L-cysteine + [acceptor protein]-L-lysine = [E2 ubiquitin-conjugating enzyme]-L-cysteine + N(6)-ubiquitinyl-[acceptor protein]-L-lysine.
  Location: Cytoplasm. Nucleus. Nucleus, PML body
  Function: E3 ubiquitin-protein ligase which binds polysumoylated chains covalently attached to proteins and mediates 'Lys-6'-, 'Lys-11'-, 'Lys-48'- and 'Lys-63'-linked polyubiquitination of those substrates and their subsequent targeting to the proteasome for degradation (PubMed:20681948). Regulates the degradation of several proteins including PML and the transcriptional activator PEA3 (By similarity). Involved in chromosome alignment and spindle assembly, it regulates the kinetochore CENPH-CENPI-CENPK complex by targeting polysumoylated CENPI to proteasomal degradation (By similarity). Regulates the cellular responses to hypoxia and heat shock through degradation of respectively EPAS1 and PARP1 (By similarity). Alternatively, it may also bind DNA/nucleosomes and have a more direct role in the regulation of transcription for instance enhancing basal transcription and steroid receptor-mediated transcriptional activation (By similarity). Catalyzes ubiquitination of sumoylated PARP1 in response to PARP1 trapping to chromatin, leading to PARP1 removal from chromatin by VCP/p97 (By similarity).
  Evidence for the pathway: experimental (PMID:20681948)
Member: E3 ubiquitin-protein ligase BRE1B, gene Rnf40, UniProt Q3U319, EC 2.3.2.27
  S-ubiquitinyl-[E2 ubiquitin-conjugating enzyme]-L-cysteine + [acceptor protein]-L-lysine = [E2 ubiquitin-conjugating enzyme]-L-cysteine + N(6)-ubiquitinyl-[acceptor protein]-L-lysine.
  Location: Nucleus
  Function: Component of the RNF20/40 E3 ubiquitin-protein ligase complex that mediates monoubiquitination of 'Lys-120' of histone H2B (H2BK120ub1). H2BK120ub1 gives a specific tag for epigenetic transcriptional activation and is also prerequisite for histone H3 'Lys-4' and 'Lys-79' methylation (H3K4me and H3K79me, respectively). It thereby plays a central role in histone code and gene regulation. The RNF20/40 complex forms a H2B ubiquitin ligase complex in cooperation with the E2 enzyme UBE2A or UBE2B; reports about the cooperation with UBE2E1/UBCH are contradictory. Required for transcriptional activation of Hox genes.
Member: E3 ubiquitin-protein ligase NRDP1, gene Rnf41, UniProt Q8BH75, EC 2.3.2.27
  S-ubiquitinyl-[E2 ubiquitin-conjugating enzyme]-L-cysteine + [acceptor protein]-L-lysine = [E2 ubiquitin-conjugating enzyme]-L-cysteine + N(6)-ubiquitinyl-[acceptor protein]-L-lysine.
Member: E3 ubiquitin-protein ligase RNF43, gene Rnf43, UniProt Q5NCP0, EC 2.3.2.27
  S-ubiquitinyl-[E2 ubiquitin-conjugating enzyme]-L-cysteine + [acceptor protein]-L-lysine = [E2 ubiquitin-conjugating enzyme]-L-cysteine + N(6)-ubiquitinyl-[acceptor protein]-L-lysine.
  Location: Cell membrane; Single-pass type I membrane protein. Endoplasmic reticulum membrane; Single-pass type I membrane protein. Nucleus envelope
Member: E3 ubiquitin-protein ligase RNF5, gene Rnf5, UniProt O35445, EC 2.3.2.27
  S-ubiquitinyl-[E2 ubiquitin-conjugating enzyme]-L-cysteine + [acceptor protein]-L-lysine = [E2 ubiquitin-conjugating enzyme]-L-cysteine + N(6)-ubiquitinyl-[acceptor protein]-L-lysine.
  Location: Cell membrane; Multi-pass membrane protein. Mitochondrion membrane; Multi-pass membrane protein. Endoplasmic reticulum membrane; Multi-pass membrane protein
  Evidence for the pathway: experimental (PMID:23093945)
Member: E3 ubiquitin-protein ligase RNF6, gene Rnf6, UniProt Q9DBU5, EC 2.3.2.27
  S-ubiquitinyl-[E2 ubiquitin-conjugating enzyme]-L-cysteine + [acceptor protein]-L-lysine = [E2 ubiquitin-conjugating enzyme]-L-cysteine + N(6)-ubiquitinyl-[acceptor protein]-L-lysine. PMID:16204183, PMID:36088389
  Location: Nucleus. Cytoplasm. Cell projection, axon. Nucleus, PML body
  Function: E3 ubiquitin-protein ligase mediating 'Lys-48'-linked polyubiquitination of LIMK1 and its subsequent targeting to the proteasome for degradation (PubMed:16204183). Negatively regulates axonal outgrowth through regulation of the LIMK1 turnover (PubMed:16204183). Mediates 'Lys-6' and 'Lys-27'-linked polyubiquitination of AR/androgen receptor thereby modulating its transcriptional activity (By similarity). May also bind DNA and function as a transcriptional regulator (PubMed:11971979). Mediates polyubiquitination of QKI in macrophages, leading to its degradation (PubMed:36088389).
  Evidence for the pathway: experimental (PMID:16204183, PMID:36088389)
Member: RING-box protein 2, gene Rnf7, UniProt Q9WTZ1, EC 2.3.2.27, 2.3.2.32
  S-ubiquitinyl-[E2 ubiquitin-conjugating enzyme]-L-cysteine + [acceptor protein]-L-lysine = [E2 ubiquitin-conjugating enzyme]-L-cysteine + N(6)-ubiquitinyl-[acceptor protein]-L-lysine.
  S-[NEDD8-protein]-yl-[E2 NEDD8-conjugating enzyme]-L-cysteine + [cullin]-L-lysine = [E2 NEDD8-conjugating enzyme]-L-cysteine + N(6)-[NEDD8-protein]-yl-[cullin]-L-lysine.
  Location: Cytoplasm. Nucleus
  Function: Catalytic component of multiple cullin-5-RING E3 ubiquitin-protein ligase complexes (ECS complexes), which mediate the ubiquitination and subsequent proteasomal degradation of target proteins (PubMed:22118770, PubMed:24210661, PubMed:29361558). It is thereby involved in various biological processes, such as cell cycle progression, signal transduction and transcription (PubMed:22118770, PubMed:24210661, PubMed:29361558). The functional specificity of the E3 ubiquitin-protein ligase ECS complexes depend on the variable SOCS box-containing substrate recognition component (PubMed:24210661). Within ECS complexes, RNF7/RBX2 recruits the E2 ubiquitination enzyme to the complex via its RING-type and brings it into close proximity to the substrate (By similarity). Catalytic subunit of various SOCS-containing ECS complexes, such as the ECS(SOCS7) complex, that regulate reelin signaling by mediating ubiquitination and degradation of DAB1 (PubMed:24210661, PubMed:29361558). The ECS(SOCS2) complex mediates the ubiquitination and subsequent proteasomal degradation of phosphorylated EPOR and GHR (By similarity). Promotes ubiquitination and degradation of NF1, thereby regulating Ras protein signal transduction (PubMed:22118770). As part of the ECS(ASB9) complex, catalyzes ubiquitination and degradation of CKB (By similarity). The ECS(SPSB3) complex catalyzes ubiquitination of nuclear CGAS (By similarity). As part of the ECS(RAB40C) complex, mediates ANKRD28 ubiquitination and degradation, thereby inhibiting protein phosphatase 6 (PP6) complex activity and focal adhesion assembly during cell migration (By similarity). The ECS(ASB7) complex acts a negative regulator of H3K9me3 histone mark by mediating ubiquitination and degradation of SUV39H1 (By similarity). As part of some ECS complex, catalyzes 'Lys-11'-linked ubiquitination and degradation of BTRC (By similarity). ECS complexes and ARIH2 collaborate in tandem to mediate ubiquitination of target proteins; ARIH2 mediating addition of the first ubiquitin on CRLs targets (By similarity). As part of the ECS(LRRC58) complex, mediates CDO1 ubiquitination and degradation, regulating cysteine catabolism (By similarity). Specifically catalyzes the neddylation of CUL5 via its interaction with UBE2F (By similarity). Does not catalyze neddylation of other cullins (CUL1, CUL2, CUL3, CUL4A or CUL4B) (By similarity). May play a role in protecting cells from apoptosis induced by redox agents (By similarity).
  Evidence for the pathway: experimental (PMID:22118770, PMID:24210661, PMID:29361558)
Member: E3 ubiquitin-protein ligase RNF8, gene Rnf8, UniProt Q8VC56, EC 2.3.2.27
  S-ubiquitinyl-[E2 ubiquitin-conjugating enzyme]-L-cysteine + [acceptor protein]-L-lysine = [E2 ubiquitin-conjugating enzyme]-L-cysteine + N(6)-ubiquitinyl-[acceptor protein]-L-lysine.
  Location: Nucleus. Cytoplasm. Midbody. Chromosome, telomere
  Evidence for the pathway: by sequence model
Member: E3 ubiquitin-protein ligase RNFT1, gene Rnft1, UniProt Q9DCN7, EC 2.3.2.27
  S-ubiquitinyl-[E2 ubiquitin-conjugating enzyme]-L-cysteine + [acceptor protein]-L-lysine = [E2 ubiquitin-conjugating enzyme]-L-cysteine + N(6)-ubiquitinyl-[acceptor protein]-L-lysine.
  Location: Early endosome membrane; Multi-pass membrane protein
  Function: E3 ubiquitin-protein ligase that acts in the endoplasmic reticulum (ER)-associated degradation (ERAD) pathway, which targets misfolded proteins that accumulate in the endoplasmic reticulum (ER) for ubiquitination and subsequent proteasome-mediated degradation. Protects cells from ER stress-induced apoptosis.
  Evidence for the pathway: by similarity
Member: E3 ubiquitin-protein ligase SH3RF1, gene Sh3rf1, UniProt Q69ZI1, EC 2.3.2.27
  S-ubiquitinyl-[E2 ubiquitin-conjugating enzyme]-L-cysteine + [acceptor protein]-L-lysine = [E2 ubiquitin-conjugating enzyme]-L-cysteine + N(6)-ubiquitinyl-[acceptor protein]-L-lysine.
  Location: Cytoplasm, perinuclear region. Cell projection, lamellipodium. Golgi apparatus, trans-Golgi network
Member: E3 ubiquitin-protein ligase SH3RF2, gene Sh3rf2, UniProt Q8BZT2, EC 2.3.2.27
  S-ubiquitinyl-[E2 ubiquitin-conjugating enzyme]-L-cysteine + [acceptor protein]-L-lysine = [E2 ubiquitin-conjugating enzyme]-L-cysteine + N(6)-ubiquitinyl-[acceptor protein]-L-lysine.
  Location: Nucleus
  Function: Has E3 ubiquitin-protein ligase activity. Acts as an anti-apoptotic regulator of the JNK pathway by ubiquitinating and promoting the degradation of SH3RF1, a scaffold protein that is required for pro-apoptotic JNK activation. Facilitates TNF-mediated recruitment of adapter proteins TRADD and RIPK1 to TNFRSF1A and regulates PAK4 protein stability via inhibition of its ubiquitin-mediated proteasomal degradation. Inhibits PPP1CA phosphatase activity (By similarity).
Member: E3 ubiquitin-protein ligase SH3RF3, gene Sh3rf3, UniProt Q8C120, EC 2.3.2.27
  S-ubiquitinyl-[E2 ubiquitin-conjugating enzyme]-L-cysteine + [acceptor protein]-L-lysine = [E2 ubiquitin-conjugating enzyme]-L-cysteine + N(6)-ubiquitinyl-[acceptor protein]-L-lysine.
Member: Sharpin, gene Sharpin, UniProt Q91WA6
  Location: Cytoplasm, cytosol. Synapse
  Function: Non-catalytic component of the LUBAC complex which conjugates linear polyubiquitin chains in a head-to-tail manner to substrates and plays a key role in NF-kappa-B activation and regulation of inflammation (PubMed:17538631, PubMed:21455173, PubMed:21455180, PubMed:21455181, PubMed:34162724). UBAC conjugates linear polyubiquitin to IKBKG, RIPK1 and RIPK2 and is involved in activation of the canonical NF-kappa-B and the JNK signaling pathways (PubMed:17538631, PubMed:21455173, PubMed:21455180, PubMed:21455181, PubMed:34162724). Linear ubiquitination mediated by the LUBAC complex interferes with TNF-induced cell death and thereby prevents inflammation (PubMed:17538631, PubMed:21455173, PubMed:21455180, PubMed:21455181). LUBAC is recruited to the TNF-R1 signaling complex (TNF-RSC) following polyubiquitination of TNF-RSC components by BIRC2 and/or BIRC3, and conjugates linear polyubiquitin to IKBKG, RIPK1 and possibly other components contributing to the stability of the complex. The LUBAC complex is also involved in innate immunity by conjugating linear polyubiquitin chains at the surface of bacteria invading the cytosol to form the ubiquitin coat surrounding bacteria. LUBAC is not able to initiate formation of the bacterial ubiquitin coat, and can only promote formation of linear polyubiquitins on pre-existing ubiquitin. The bacterial ubiquitin coat acts as an 'eat-me' signal for xenophagy and promotes NF-kappa-B activation. Together with OTULIN, the LUBAC complex regulates the canonical Wnt signaling during angiogenesis (By similarity).
  Evidence for the pathway: by similarity
Member: E3 ubiquitin-protein ligase SHPRH, gene Shprh, UniProt Q7TPQ3, EC 2.3.2.27, 3.6.4.-
  S-ubiquitinyl-[E2 ubiquitin-conjugating enzyme]-L-cysteine + [acceptor protein]-L-lysine = [E2 ubiquitin-conjugating enzyme]-L-cysteine + N(6)-ubiquitinyl-[acceptor protein]-L-lysine.
Member: E3 ubiquitin-protein ligase SIAH1A, gene Siah1a, UniProt P61092, EC 2.3.2.27
  S-ubiquitinyl-[E2 ubiquitin-conjugating enzyme]-L-cysteine + [acceptor protein]-L-lysine = [E2 ubiquitin-conjugating enzyme]-L-cysteine + N(6)-ubiquitinyl-[acceptor protein]-L-lysine. PMID:28546513
  Location: Cytoplasm. Nucleus
  Function: E3 ubiquitin-protein ligase that mediates ubiquitination and subsequent proteasomal degradation of target proteins. E3 ubiquitin ligases accept ubiquitin from an E2 ubiquitin-conjugating enzyme in the form of a thioester and then directly transfers the ubiquitin to targeted substrates. Mediates E3 ubiquitin ligase activity either through direct binding to substrates or by functioning as the essential RING domain subunit of larger E3 complexes. Triggers the ubiquitin-mediated degradation of many substrates, including proteins involved in transcription regulation (ELL2, MYB, POU2AF1, PML and RBBP8), in transcriptional restart after DNA damage (AFF1), a cell surface receptor (DCC), the cell-surface receptor-type tyrosine kinase FLT3, the cytoplasmic signal transduction molecules (KLF10/TIEG1 and NUMB), an antiapoptotic protein (BAG1), a microtubule motor protein (KIF22), a protein involved in synaptic vesicle function in neurons (SYP), a structural protein (CTNNB1) and SNCAIP (By similarity). Confers constitutive instability to HIPK2 through proteasomal degradation. It is thereby involved in many cellular processes such as apoptosis, tumor suppression, cell cycle, axon guidance, transcription regulation, spermatogenesis and TNF signaling. Has some overlapping function with SIAH2 (By similarity). Required for completion of meiosis I in males (PubMed:11884614). Induces apoptosis in cooperation with PEG3 (PubMed:10681424). Upon nitric oxid (NO) generation that follows apoptotic stimulation, interacts with S-nitrosylated GAPDH, mediating the translocation of GAPDH to the nucleus. GAPDH acts as a stabilizer of SIAH1, facilitating the degradation of nuclear proteins (By similarity). Mediates ubiquitination and degradation of EGLN2 and EGLN3 in response to the unfolded protein response (UPR), leading to their degradation and subsequent stabilization of ATF4 (PubMed:24809345). Also part of the Wnt signaling pathway in which it mediates the Wnt-induced ubiquitin-mediated proteasomal degradation of AXIN1.
  Evidence for the pathway: experimental (PMID:28546513)
Member: E3 ubiquitin-protein ligase SIAH1B, gene Siah1b, UniProt Q06985, EC 2.3.2.27
  S-ubiquitinyl-[E2 ubiquitin-conjugating enzyme]-L-cysteine + [acceptor protein]-L-lysine = [E2 ubiquitin-conjugating enzyme]-L-cysteine + N(6)-ubiquitinyl-[acceptor protein]-L-lysine.
  Location: Cytoplasm. Nucleus
  Function: E3 ubiquitin-protein ligase that mediates ubiquitination and subsequent proteasomal degradation of target proteins. E3 ubiquitin ligases accept ubiquitin from an E2 ubiquitin-conjugating enzyme in the form of a thioester and then directly transfers the ubiquitin to targeted substrates. Mediates E3 ubiquitin ligase activity either through direct binding to substrates or by functioning as the essential RING domain subunit of larger E3 complexes.
  Evidence for the pathway: by similarity
Member: E3 ubiquitin-protein ligase SIAH2, gene Siah2, UniProt Q06986, EC 2.3.2.27
  S-ubiquitinyl-[E2 ubiquitin-conjugating enzyme]-L-cysteine + [acceptor protein]-L-lysine = [E2 ubiquitin-conjugating enzyme]-L-cysteine + N(6)-ubiquitinyl-[acceptor protein]-L-lysine. PMID:26070566
  Location: Cytoplasm. Nucleus
Member: S-phase kinase-associated protein 1, gene Skp1, UniProt Q9WTX5
  Regulation: In oocytes and preimplantation embryos, SCF ubiquitin ligase complexes are maintained inactive by cytoplasmic lattices.
  Location: Chromosome, centromere
  Function: Essential component of the SCF (SKP1-CUL1-F-box protein) ubiquitin ligase complex, which mediates the ubiquitination of proteins involved in cell cycle progression, signal transduction and transcription (By similarity). In the SCF complex, serves as an adapter that links the F-box protein to CUL1 (By similarity). The E3 ubiquitin-protein ligase activity is regulated by the COP9 signalosome (CSN), which restores the ligase to its inactive state and resets the ligase for substrate recognition by reversing the activating neddylation on the cullin (By similarity). The functional specificity of the SCF complex depends on the F-box protein as substrate recognition component (By similarity). SCF(BTRC) and SCF(FBXW11) direct ubiquitination of CTNNB1 and participate in Wnt signaling. SCF(FBXW11) directs ubiquitination of phosphorylated NFKBIA. SCF(BTRC) directs ubiquitination of NFKBIB, NFKBIE, ATF4, SMAD3, SMAD4, CDC25A, FBXO5, CEP68 and probably NFKB2. SCF(SKP2) directs ubiquitination of phosphorylated CDKN1B/p27kip and is involved in regulation of G1/S transition. SCF(SKP2) directs ubiquitination of ORC1, CDT1, RBL2, ELF4, CDKN1A, RAG2, FOXO1A, and probably MYC and TAL1. SCF(FBXW7) directs ubiquitination of cyclin E, NOTCH1 released notch intracellular domain (NICD), and probably PSEN1. SCF(FBXW2) directs ubiquitination of GCM1. SCF(FBXO32) directs ubiquitination of MYOD1. SCF(FBXO7) directs ubiquitination of BIRC2 and DLGAP5. SCF(FBXO33) directs ubiquitination of YBX1. SCF(FBXO11) directs ubiquitination of BCL6 and DTL but does not seem to direct ubiquitination of TP53. SCF(BTRC) mediates the ubiquitination of NFKBIA at 'Lys-21' and 'Lys-22'; the degradation frees the associated NFKB1-RELA dimer to translocate into the nucleus and to activate transcription. SCF(CCNF) directs ubiquitination of CCP110. SCF(FBXL3) and SCF(FBXL21) direct ubiquitination of CRY1 and CRY2. SCF(FBXO9) directs ubiquitination of TTI1 and TELO2 (By similarity). Core component of the Cul7-RING(FBXW8) ubiquitin ligase complex, which mediates the ubiquitination and subsequent proteasomal degradation of target proteins (By similarity). Also acts as a core component of the Cul1-RING(FBXL4) ubiquitin ligase complex, which mediates the ubiquitination and subsequent proteasomal degradation of BNIP3 and BNIP3L (By similarity). Cooperates with FBXO47 to promote centromere pairing and prevent premature chromosome desynapsis during meiotic prophase I (PubMed:39244596).
  Evidence for the pathway: by similarity
